(5Z,13E)-(15S)-9alpha,11alpha,15-trihydroxyprosta-5,13-dienoate:NADP+ 9-oxidoreductase
KEGG reaction R02581
Also called: prostaglandin F2alpha:NADP+ oxidoreductase

Equation
Prostaglandin F2alpha + NADP+ <=> Prostaglandin E2 + NADPH + H+

Compounds
  NADPH (C00005, C21H30N7O17P3)
  NADP+ (C00006, C21H29N7O17P3)
  H+ (C00080, H)
  Prostaglandin E2 (C00584, C20H32O5)
  Prostaglandin F2alpha (C00639, C20H34O5)

Substrate-product pairs
  NADPH / NADP+ (RC00001)
  Prostaglandin E2 / Prostaglandin F2alpha (RC00154)

Pathways
  Arachidonic acid metabolism (map00590)
  Metabolic pathways (map01100)

Enzymes
  carbonyl reductase (NADPH) (EC 1.1.1.184)
  prostaglandin-E2 9-reductase (EC 1.1.1.189)

Orthologs
  carbonyl reductase 1 (CBR1, K00079): human CBR1; Arabidopsis AT3G59710, AT5G51030, AT5G61830
  carbonyl reductase 2 (CBR2, K00081)
  carbonyl reductase 3 (CBR3, K00084): human CBR3

Cross-references
  RHEA: 24511
